PLXNA1
Organism: Homo sapiens
Protein name: Plexin-A1

Receptors in cell-cell communication lists:
- NOTCH1 (Neurogenic locus notch homolog protein 1): listed by NicheNet v2, OmniPath ligrecextra; PMID 12050162, 16713569, 15906253
- SEMA6D (Semaphorin-6D): listed by Baccin 2019 (via LIANA), OmniPath ligrecextra; most lists have ligand and receptor the other way round; PMID 14977921
- TREM2 (Triggering receptor expressed on myeloid cells 2): listed by Cellinker (via LIANA), NicheNet v2
- TYROBP (TYRO protein tyrosine kinase-binding protein): listed by Cellinker (via LIANA), NicheNet v2